CPD-12092 (cpd23232) in ModelSEED biochemistry

formula C17H32N4O9PR2S2, charge 1; SMILES *[NH2+][C@@H](COP(=O)([O-])OCC(C)(C)[C@@H](O)C(=O)NCCC(=O)NCCSC(=O)[C@@H]([NH3+])CS)C(*)=O

Synonyms: PchE-S-cysteine; a [PchE NRPS protein]-(S)-L-cysteine

MetaCyc CPD-12092

Formed in:
- cysteine-AMP + PchE <=> AMP + H+ + CPD-12092 (rxn21416)
Consumed in:
- salicylate-adenylate + CPD-12092 <=> AMP + H+ + CPD-12086 (rxn21409)